HCN1 homotetramer
Homo sapiens, CORUM

Hyperpolarization and cyclic-nucleotide (HCN) activated ion channels play a critical role in generating self-propagating action potentials in pacemaking and rhythmic electrical circuits in the human body (PMID: 37645882).

Functions: voltage-gated sodium channel activity; voltage-gated potassium channel activity; sodium ion transmembrane transport; potassium ion transmembrane transport
Drugs: Thw ivabradine is an ‘open-channel’ blocker of hhuman HCN4, and a ‘closed-channel’ blocker of mouse HCN1 channels (PMID: 16484306).
Cell line: Xenopus oocytes
Purification: x-ray crystallography
Reference: PMID 28086084

Subunits (1):
- HCN1 (hyperpolarization activated cyclic nucleotide gated potassium channel 1): Potassium/sodium hyperpolarization-activated cyclic nucleotide-gated channel 1; 4 copies
